Glutathione: A Samsonian life-sustaining small molecule that protects against oxidative stress, ageing and damaging inflammation
Glutathione: A Samsonian life-sustaining small molecule that protects against oxidative stress, ageing and damaging inflammation. Carlos A. Labarrere, et al. Front Nutr. 2022;9:1007816. PMC9664149, F3

Glutathione synthesis: A two-step pathway. Homeostasis of cellular glutathione. Synthesis and regulation of the cell concentrations. Glutamate cysteine ligase (γ-glutamyl cysteine synthetase) constitute the first step in the synthesis of glutathione (GSH) forming γ-L-glutamyl-L-cysteine using adenosine triphosphate (ATP). Glutathione synthetase constitute the second step forming GSH, also using ATP. Cellular GSH concentration regulates the function of glutamate cysteine ligase.
